Pathway figure: Autophagic signaling pathways associated with oxidative stress
Paper: Oxidative Stress in Placenta: Health and Diseases. Fan Wu, et al. Biomed Res Int. 2015;2015:293271. PMC4676991, F2
Automatic matches of the figure's words to Homo sapiens gene names (unchecked): ATM, PTEN, PDK1, TSC2, TSC1, ATG13, ULK1, UVRAG, FOXO3, BNIP3
Automatic matches of the figure's words to Mus musculus gene names (unchecked): Atm, ras, Pten, Pdk1, Tsc2, Tsc1, Atg13, Ulk1, Uvrag, Bc1, Foxo3, Bnip3

Caption: Autophagic signaling pathways associated with oxidative stress. External OS and other stimuli can activate the PI3K-Akt-mTORC1, Ras-MEK-ERK1/2, and ASK- JUK axis [, , ]. Activated PI3K recruits PDK1 (phosphoinositide-dependent kinase 1) and phosphorylates Akt, inactivating the TSC1/2 (tuberous sclerosis complex 1/2) and leading to mTORC1 activation []. mTORC1 is an energy/redox sensor, the function of which can be blocked by rapamycin []. It represses autophagy by phosphorylating Atg13 and separating it from the ULK kinase complex []. Elevated cytoplasmic ROS/RNS can be sensed by AMPK, ATM kinase, and PARP-1 [, –]. AMPK activates autophagy by inhibiting mammalian target of rapamycin complex 1 (mTORC1) and directly activating Unc-51-like kinase 1/2 (ULK1/2) [, ]. ATM or PARP-1 are able to activate the LKB1 (liver kinase B1)-AMPK-TSC1/2 metabolic pathway to repress mTORC1 or directly activate ULK1/2 through phosphorylation of its serine groups, upregulating autophagy [, ]. As well as OS levels, AMPK also responds to cellular AMP/ATP levels, endoplasmic reticulum (ER) stress, and CaMKKβ (calmodulin-dependent protein kinase kinase-β)-related signaling [, , ]. p53 exhibits paradoxical autophagic regulation in OS, as nuclear p53 positively enhances autophagy through TSC1/2-dependent pathways, whereas cytoplasmic p53 seems to do the opposite []. DAPK, BNIP, Bax, and Puma all function to break down the interaction between Bcl-2/Bcl-xL and Beclin-1, normalizing the essential formation of the class III PtdIns3K complex [, , ]. UVRAG (ultraviolet irradiation resistance-associated gene) also positively regulates this PtdIns3K complex, while Rubicon counteracts its effect [].
